bromadoline
organism not stated, Comparative Toxicogenomics Database, MeSH C045811

Bromadoline results in increased activity of protein:
- OPRM1 (PMID 35072756)
